OSBPL1A (oxysterol binding protein-like 1A)
Signalling relations curated in SPIKE. Organism: Homo sapiens.

- Interacts with: BCL6 (Y2H) [PMID 17145710]